Organism: Homo sapiens
Source: OmniPath curated transcription factor targets

Targets, with the resources that list them (11):
- IL2RA (interleukin 2 receptor subunit alpha): CollecTRI, DoRothEA, TRRUST; PMID 19561533
- MMP2 (matrix metallopeptidase 2): ARACNe-GTEx, CollecTRI, DoRothEA, TRRUST; PMID 18279606
- IFNG (interferon gamma): CollecTRI, DoRothEA, TRRUST; PMID 19561533
- IL10 (interleukin 10): CollecTRI, DoRothEA, JASPAR, TRRUST; PMID 19561533
- CDC6 (cell division cycle 6): CollecTRI, DoRothEA, TRRUST; PMID 15213307
- MCM7 (minichromosome maintenance complex component 7): CollecTRI, DoRothEA, TRRUST; PMID 15213307
- FOXP3 (forkhead box P3): CollecTRI, DoRothEA, TRRUST; PMID 19561533
- LTA (lymphotoxin alpha): CollecTRI, CytReg, DoRothEA, TRRUST; PMID 15052269
- CTLA4 (cytotoxic T-lymphocyte associated protein 4): CollecTRI, DoRothEA, TRRUST; PMID 19561533
- DKK1 (dickkopf Wnt signaling pathway inhibitor 1): CollecTRI, DoRothEA, TRRUST; PMID 19148141
- CDC25A (cell division cycle 25A): CollecTRI, DoRothEA, TRRUST; PMID 15213307

Transcription factor: MSC (musculin)
